# 2-chlorobenzoate,NADH:oxygen oxidoreductase (1,2-hydroxylating, dechlorinating, decarboxylating)
KEGG reaction R01033

## Equation
2-Chlorobenzoate + Oxygen + NADH <=> Cl- + Catechol + NAD+ + CO2

## Compounds
NAD+ (C00003, C21H28N7O14P2)
NADH (C00004, C21H29N7O14P2)
Oxygen (C00007, O2)
CO2 (C00011, CO2)
Catechol (C00090, C6H6O2)
Cl- (C00698, Cl)
2-Chlorobenzoate (C02357, C7H5ClO2)

## Substrate-product pairs
NAD+ / NADH (RC00001)
Catechol / 2-Chlorobenzoate (RC00427)

## Pathways
Fluorobenzoate degradation (map00364)
Microbial metabolism in diverse environments (map01120)
Degradation of aromatic compounds (map01220)

## Enzymes
2-halobenzoate 1,2-dioxygenase (EC 1.14.12.13)

## Orthologs
2-halobenzoate 1,2-dioxygenase large subunit (cbdA, K08686)
2-halobenzoate 1,2-dioxygenase small subunit (cbdB, K20808)
2-halobenzoate 1,2-dioxygenase electron transfer component (cbdC, K20809)

## Cross-references
RHEA: 21655
